Pathway: ppGpp biosynthesis
Organism: Pseudoalteromonas atlantica (strain T6c / ATCC BAA-1087)

Class: Purine metabolism

Sub-pathway: ppGpp from GTP
Step 2 of 2: Guanosine-5'-triphosphate,3'-diphosphate pyrophosphatase, gene gppA (Patl_4220), UniProt Q15N19, EC 3.6.1.40
  guanosine 3'-diphosphate 5'-triphosphate + H2O = guanosine 3',5'-bis(diphosphate) + phosphate + H(+) [RHEA:13073]
  Function: Catalyzes the conversion of pppGpp to ppGpp. Guanosine pentaphosphate (pppGpp) is a cytoplasmic signaling molecule which together with ppGpp controls the 'stringent response', an adaptive process that allows bacteria to respond to amino acid starvation, resulting in the coordinated regulation of numerous cellular activities.
  Evidence for the pathway: by sequence model
